mitogen-activated protein kinase kinase kinase 19
KEGG ortholog K17533
Symbol: MAP3K19, YSK4
EC: 2.7.11.25

[Functional classification]
KEGG Orthology (KO) > Brite Hierarchies > Protein families: metabolism > Protein kinases
Enzymes > 2. Transferases > 2.7  Transferring phosphorus-containing groups > 2.7.11  Protein-serine/threonine kinases > 2.7.11.25  mitogen-activated protein kinase kinase kinase
Protein kinases > Serine/threonine kinases: STE group > STE11 family

[Genes in model organisms]
Homo sapiens (human): MAP3K19
Mus musculus (house mouse): Map3k19
Rattus norvegicus (rat): Map3k19
Danio rerio (zebrafish): map3k19

[Cross-references]
GO: 0004709
